DNMT3
Signalling relations curated in SPIKE. Organism: Homo sapiens.

- Complex with members: DNMT3A, DNMT3B, DNMT3L
- Upstream: H3 activates (+) DNMT3 by physical interaction, acting on DNMT3L [Cheng 2010, PMID 20210320]
- Upstream: HELLS activates (+) DNMT3 by physical interaction, acting on DNMT3L [Myant 2008, PMID 17967891]
- Downstream: DNMT3 inhibits (-) CpG sites by methylation [Cedar 2009, PMID 19308066]